A drug

[Properties]
- Formula: C9H14N5O4P. H2O
- Exact mass: 305.0889
- Mol weight: 305.23

[Efficacy]
- Antiviral, Reverse transcriptase inhibitor

[Targets]
- HBV reverse transcriptase
- HIV-1 reverse transcriptase

[Pathways of the targets]
- Viral genome structure (ko03230)
- Viral replication (ko03240)
- Viral life cycle - HIV-1 (ko03250)
- Hepatitis B (ko05161)

[Class]
- Antiviral
- DG01890  Nucleoside reverse transcriptase inhibitor (NRTI)
- DG03107  Anti-HIV agent
- DG01656  HIV reverse transcriptase inhibitor

This drug is Tenofovir (USAN).
KEGG drug D06074
Also called: Tenofovir hydrate

[Classification]
- Drug groups > Antiviral > DG01890  Nucleoside reverse transcriptase inhibitor (NRTI) > DG01223  Tenofovir
- Drug groups > Antiviral > DG03107  Anti-HIV agent > DG01656  HIV reverse transcriptase inhibitor > DG01223  Tenofovir
- Antimicrobials > Antivirals > Genome replication inhibitor > HBV reverse transcriptase inhibitor

[Comment]
- Chemical structure group: DG01223
- Product (DG01223): D01982<JP/US> D10605<JP/US>

[Cross-references]
- CAS: 147127-20-6
- PubChem: 47207732
- LigandBox: D06074
- NIKKAJI: J540.142I
